MNXR165720: 5beta-cholestane-3alpha,7alpha-diol 12alpha-hydroxylase

Reaction: reduced [NADPH--hemoprotein reductase] (MNXM1090405) + 5beta-cholestane-3alpha,7alpha-diol (MNXM730484) + O2 (MNXM735438) = oxidized [NADPH--hemoprotein reductase] (MNXM1090406) + 5beta-cholestane-3alpha,7alpha,12alpha-triol (MNXM730486) + H2O (WATER)
Not balanced or not checked.
Compounds:
- reduced [NADPH--hemoprotein reductase] (MNXM1090405; rheaG:11964)
- 5beta-cholestane-3alpha,7alpha-diol (MNXM730484; chebi:28047), C27H48O2, charge 0, SMILES CC(C)CCC[C@@H](C)[C@H]1CC[C@H]2[C@@H]3[C@H](O)C[C@@H]4C[C@H](O)CC[C@]4(C)[C@H]3CC[C@]12C
- O2 (MNXM735438; chebi:15379), O2, charge 0, SMILES O=O
- oxidized [NADPH--hemoprotein reductase] (MNXM1090406; rheaG:11965)
- 5beta-cholestane-3alpha,7alpha,12alpha-triol (MNXM730486; chebi:16496), C27H48O3, charge 0, SMILES CC(C)CCC[C@@H](C)[C@H]1CC[C@H]2[C@@H]3[C@H](O)C[C@@H]4C[C@H](O)CC[C@]4(C)[C@H]3C[C@H](O)[C@]12C
- H2O (WATER; mnx:WATER), H2O, charge 0, SMILES [H]O[H]
EC numbers: 1.14.14.139 (5beta-cholestane-3alpha,7alpha-diol 12alpha-hydroxylase)

The same reaction in each source database:
- Rhea 15261: 5beta-cholestane-3alpha,7alpha-diol + reduced [NADPH--hemoprotein reductase] + O2 = 5beta-cholestane-3alpha,7alpha,12alpha-triol + oxidized [NADPH--hemoprotein reductase] + H2O + H(+)
